Automatic matches of the figure's words to Homo sapiens gene names (unchecked): BNIP3, PINK1, ATG12, STAT3, PSMA1, MTOR, MSTN, GDF11, IGF1, SMAD1, SMAD2, SMAD3, SMAD5, SMAD4, FABP3

Caption: The mechanisms of protein degradation and synthesis in muscles. Proteins in muscles are degraded through three pathways: macroautophagy, calpains and proteasome ubiquitination. The protein synthesis pathway in muscles involves the endoplasmic reticulum stress and the PI3K/AKT/mTOR signalling pathway. PI3K/AKT/mTOR signalling pathway is modulated by various factors, including MSTN, GDF11, activins, ATP levels, glucocorticoids, IGF‐1, mechanical loading and BMP. The dotted line indicates participation in the process. MSTN, myostatin. GDF11, growth differentiation factor‐11. IGF‐1, insulin‐like growth factor 1. BMP, bone morphogenetic protein. GR, glucocorticoids receptor. DGKζ, diacylglycerol kinase ζ. PA, phosphatidic acid. ATP, adenosine‐5′‐triphosphate
Paper: Functions and Therapeutic Potentials of Long Noncoding RNA in Skeletal Muscle Atrophy and Dystrophy. Yidi Zhang, et al. J Cachexia Sarcopenia Muscle. 2025 Apr;16(2). PMC11876862, F1
Pathway figure: Mechanisms of protein degradation and synthesis in muscles
